Organism: Homo sapiens

Regulation collected from pathway and interaction resources:
1. HIF1A (Hypoxia-inducible factor 1-alpha) regulates transcription of [this gene product] [HTRIdb; PMID 19828020]

Intercellular roles and location: intracellular

Target: PRR22
Identifier: Q8IZ63
Protein name: Proline-rich protein 22